Type: synthetic organic

Targets:
MT1 receptor [MTNR1A] (antagonist; pKi 7.2; human; PMID 10737738)
MT2 receptor [MTNR1B] (antagonist, selective; pKi 9.3; human; PMID 10737738, 10420436)

Ligand: K185